Acetylcholine
Schistosoma haematobium, Comparative Toxicogenomics Database, MeSH D000109

Interactions in context:
- ACHE protein results in increased hydrolysis of Acetylcholine (PMID 15811534)
